Tariquidar (USAN/INN)
KEGG drug D06008

Properties:
* Formula: C38H38N4O6
* Exact mass: 646.2791
* Mol weight: 646.73

Efficacy:
* Antineoplastic, P-Glycoprotein inhibitor

Targets:
* ABCB1 (CD243)

Pathways of the targets:
* ABC transporters (hsa02010)
* Bile secretion (hsa04976)

Classification:
* Target-based classification of drugs > Transporters > ABC transporters > ABCB (MDR/TAP) subfamily > ABCB1 (CD243)

Comment:
* Adjunct to cytotoxic chemotherapies in oncology

Cross-references:
* CAS: 206873-63-4
* PubChem: 47207666
* PDB-CCD: R1H[PDBj]
* LigandBox: D06008
* NIKKAJI: J1.060.504K
